GPR18 (G protein-coupled receptor 18)
Signalling relations curated in SPIKE. Organism: Homo sapiens.

Member of: Rhodopsin-delta (family)